Paper: PMC9040147
Pathway figure: STAT6 signaling pathway controls germinal center responses promoted after antigen targeting to conventional type 2 dendritic cells
